Kinetic measurements of one enzymatic reaction
Arabidopsis thaliana: beta-aspartyl-peptidase (EC 3.4.19.5), At5g08100 (P50287). Source: Co-occurrence of both L-asparaginase subtypes in Arabidopsis: At3g16150 encodes a K+-dependent L-asparaginase (PMID 16705405).
  - forward direction; rate law Michaelis-Menten; recombinant; pH 7.3, 37 °C; kcat 2.48 ± 0.34 s^-1, Vmax 3.47e-05 ± 4.7e-06 katal g^-1, kcat/Km(L-Aspartyl-beta-hydroxamate) 140 M^-1 s^-1, concentration(unknown compound) 0.375 mg/ml, Km(L-Aspartyl-beta-hydroxamate) 0.0173 ± 0.0045 M, concentration(L-Aspartyl-beta-hydroxamate) 0.005 to 0.085 M
Arabidopsis thaliana: asparaginase (EC 3.5.1.1), At3g16150 (Q8GXG1). Source: Co-occurrence of both L-asparaginase subtypes in Arabidopsis: At3g16150 encodes a K+-dependent L-asparaginase (PMID 16705405).
  - forward direction; cofactor K+; rate law Michaelis-Menten; recombinant; pH 7.3, 37 °C; kcat/Km(L-Aspartyl-beta-hydroxamate) 5.4e+04 M^-1 s^-1, Km(L-Aspartyl-beta-hydroxamate) 0.00108 ± 0.00035 M, kcat 58.3 ± 6 s^-1, concentration(K+) 0.05 M, concentration(L-Aspartyl-beta-hydroxamate) 0.0003 to 0.005 M, Vmax 0.000758 ± 7.8e-05 katal g^-1, concentration(unknown compound) 0.00375 mg/ml
Escherichia coli: asparaginase (EC 3.5.1.1), ansB (P00805). Source: Engineering the substrate specificity of Escherichia coli asparaginase. II. Selective reduction of glutaminase activity by amino acid replacements at position 248 (PMID 11106175).
  - forward direction; rate law Ping Pong Bi Bi; pH 7, 25 °C; Km(L-Aspartyl-beta-hydroxamate) 3.5e-05 ± 4e-06 M, kcat 29 ± 1 s^-1, kcat/Km(L-Aspartyl-beta-hydroxamate) 8.3e+05 M^-1 s^-1
  - forward direction
Escherichia coli: asparaginase (EC 3.5.1.1), ansB (P00805). Source: A covalently bound catalytic intermediate in Escherichia coli asparaginase: crystal structure of a Thr-89-Val mutant (PMID 8706862).
  - forward direction; recombinant; pH 5, 25 °C; Vmax 0.0008333 ± 3.333e-05 katal g^-1, Km(L-Aspartyl-beta-hydroxamate) 0.000155 ± 1e-05 M
  - forward direction

Reaction: H2O + L-Aspartyl-beta-hydroxamate <-> L-Aspartate + Hydroxylamine (SABIO-RK)
MetaNetX Reaction: MNXR133837